Agpat3 (1-acyl-sn-glycerol-3-phosphate acyltransferase gamma, Q9D517), Mus musculus

Lipid metabolism enzyme curated in SwissLipids (SLP:000000097). Curated reactions: 6.

1. (5Z,8Z,11Z,14Z)-eicosatetraenoyl-CoA + 1-O-(9Z-octadecenyl)-sn-glycero-3-phosphate => 1-O-(9Z-octadecenyl)-2-(5Z,8Z,11Z,14Z-eicosatetraenoyl)-sn-glycero-3-phosphate + CoA (RHEA:45405)
2. 1-hexadecanoyl-sn-glycero-3-phosphate + (5Z,8Z,11Z,14Z)-eicosatetraenoyl-CoA => CoA + 1-hexadecanoyl-2-(5Z,8Z,11Z,14Z-eicosatetraenoyl)-sn-glycero-3-phosphate (RHEA:35916)
3. 1-(9Z-octadecenoyl)-sn-glycero-3-phosphate + (5Z,8Z,11Z,14Z)-eicosatetraenoyl-CoA => 1-(9Z-octadecenoyl)-2-(5Z,8Z,11Z,14Z-eicosatetraenoyl)-sn-glycero-3-phosphate + CoA (RHEA:37444)
4. (5Z,8Z,11Z,14Z)-eicosatetraenoyl-CoA + 1-octadecanoyl-sn-glycero-3-phosphate => 1-octadecanoyl-2-(5Z,8Z,11Z,14Z-eicosatetraenoyl)-sn-glycero-3-phosphate + CoA (RHEA:42589)
5. (5Z,8Z,11Z,14Z)-eicosatetraenoyl-CoA + 1-acyl-sn-glycero-3-phospho-1D-myo-inositol => CoA + 1-acyl-2-arachidonoyl-sn-glycero-3-phospho-1D-myo-inositol(1-) (RHEA:37016)
6. (9Z)-octadecenoyl-CoA + 1-hexadecanoyl-sn-glycero-3-phosphate => CoA + 1-hexadecanoyl-2-(9Z-octadecenoyl)-sn-glycero-3-phosphate (RHEA:33188)